kcnj14 (ZFIN:ZDB-GENE-100922-48)
Organism: Danio rerio
Type: Gene Ontology causal activity model

Annotated activities:
- kcnj14 has inward rectifier potassium channel activity [PMID 25991088]